Galactose metabolism in Streptococcus pneumoniae (strain CGSP14)

Class: Carbohydrate metabolism

Member: Galactose-1-phosphate uridylyltransferase, gene galT (SPCG_1826), UniProt B2ISV1, EC 2.7.7.12
  alpha-D-galactose 1-phosphate + UDP-alpha-D-glucose = alpha-D-glucose 1-phosphate + UDP-alpha-D-galactose [RHEA:13989]
  Location: Cytoplasm
  Evidence for the pathway: by sequence model
